SynGO synapse annotation of Rpl9
GO-CAM causal activity model. Organism: Mus musculus.
Rationale: 18/5/2018 Pim rule: NAS_CPLX_1 rationale: Ribosomes are present in the axonal compartment (Fig.1, RL22 used as marker protein using the RiboTag mouse line; electron and fluorescence microscopy) and protein translation is shown to occur in this compartment (PMID:27321671). RL9 is a generally accepted constituent of the ribosome. No functions of RL9 are known independent from the ribosomal complex. Inference to term "translation (GO:0006412)" occurs_in "presynapse (GO:0098793)" is trivial. C_ref CC: SynGO ID #1681 ("presynaptic ribosome") P_inf CC: SynGO ID #635 Complex membership: RL9 protein is a fixed member of the 60S ribosomal subunit complex. - Shown in crystal structure (PMID:28138070, Fig.1, name:ul6) - GO annotations to "structural constituent of ribosome (GO:0003735)" (ISO and IEA). Experimental description: Briefly adult mouse brains (2-16 months, 20 animals, 10 g wet weight) were homogenized ... p. 915
Gene products: Rpl9

Annotated activities:
1. activity of Rpl9 [PMID 16452087]
   part of: translation at presynapse [PMID 16452087]